Peptidoglycan biosynthesis in Campylobacter jejuni subsp. jejuni serotype O:23/36 (strain 81-176)

Class: Cell wall biogenesis

Member: D-alanine--D-alanine ligase, gene ddl (CJJ81176_0819), UniProt A1VZE6, EC 6.3.2.4
  2 D-alanine + ATP = D-alanyl-D-alanine + ADP + phosphate + H(+) [RHEA:11224]
  Cofactors: Mg(2+), Mn(2+)
  Location: Cytoplasm
  Function: Cell wall formation.
  Evidence for the pathway: by sequence model
Member: Phospho-N-acetylmuramoyl-pentapeptide-transferase, gene mraY (CJJ81176_0459), UniProt A1VYF0, EC 2.7.8.13
  UDP-N-acetyl-alpha-D-muramoyl-L-alanyl-gamma-D-glutamyl-meso-2,6-diaminopimeloyl-D-alanyl-D-alanine + di-trans,octa-cis-undecaprenyl phosphate = di-trans,octa-cis-undecaprenyl diphospho-N-acetyl-alpha-D-muramoyl-L-alanyl-D-glutamyl-meso-2,6-diaminopimeloyl-D-alanyl-D-alanine + UMP [RHEA:28386]
  Cofactors: Mg(2+)
  Location: Cell inner membrane; Multi-pass membrane protein
  Evidence for the pathway: by sequence model
Member: UDP-N-acetylglucosamine 1-carboxyvinyltransferase, gene murA (CJJ81176_0874), UniProt A1VZK1, EC 2.5.1.7
  phosphoenolpyruvate + UDP-N-acetyl-alpha-D-glucosamine = UDP-N-acetyl-3-O-(1-carboxyvinyl)-alpha-D-glucosamine + phosphate [RHEA:18681]
  Location: Cytoplasm
  Function: Cell wall formation. Adds enolpyruvyl to UDP-N-acetylglucosamine.
  Evidence for the pathway: by sequence model
Member: UDP-N-acetylmuramate--L-alanine ligase, gene murC (CJJ81176_1074), UniProt A1W043, EC 6.3.2.8
  UDP-N-acetyl-alpha-D-muramate + L-alanine + ATP = UDP-N-acetyl-alpha-D-muramoyl-L-alanine + ADP + phosphate + H(+) [RHEA:23372]
  Location: Cytoplasm
  Evidence for the pathway: by sequence model
Member: UDP-N-acetylmuramoylalanine--D-glutamate ligase, gene murD (CJJ81176_0458), UniProt A1VYE9, EC 6.3.2.9
  UDP-N-acetyl-alpha-D-muramoyl-L-alanine + D-glutamate + ATP = UDP-N-acetyl-alpha-D-muramoyl-L-alanyl-D-glutamate + ADP + phosphate + H(+) [RHEA:16429]
  Location: Cytoplasm
  Evidence for the pathway: by sequence model
Member: UDP-N-acetylglucosamine--N-acetylmuramyl-(pentapeptide) pyrophosphoryl-undecaprenol N-acetylglucosamine transferase, gene murG (CJJ81176_1058), UniProt A1W027, EC 2.4.1.227
  di-trans,octa-cis-undecaprenyl diphospho-N-acetyl-alpha-D-muramoyl-L-alanyl-D-glutamyl-meso-2,6-diaminopimeloyl-D-alanyl-D-alanine + UDP-N-acetyl-alpha-D-glucosamine = di-trans,octa-cis-undecaprenyl diphospho-[N-acetyl-alpha-D-glucosaminyl-(1->4)]-N-acetyl-alpha-D-muramoyl-L-alanyl-D-glutamyl-meso-2,6-diaminopimeloyl-D-alanyl-D-alanine + UDP + H(+) [RHEA:31227]
  Location: Cell inner membrane; Peripheral membrane protein; Cytoplasmic side
  Function: Cell wall formation. Catalyzes the transfer of a GlcNAc subunit on undecaprenyl-pyrophosphoryl-MurNAc-pentapeptide (lipid intermediate I) to form undecaprenyl-pyrophosphoryl-MurNAc-(pentapeptide)GlcNAc (lipid intermediate II).
  Evidence for the pathway: by sequence model
